egf (ZFIN:ZDB-GENE-070922-1)
Organism: Danio rerio
Type: Gene Ontology causal activity model

Annotated activities:
- egf acts causally upstream of or within cartilage development [mutant phenotype: PMID 24262764]
- egf acts causally upstream of or within blood circulation [mutant phenotype: PMID 24262764]